Organism: Dictyostelium discoideum (Social amoeba)

Member: UDP-glucose 4-epimerase, gene galE, UniProt Q553X7, EC 5.1.3.2, 5.1.3.7
  UDP-alpha-D-glucose = UDP-alpha-D-galactose [RHEA:22168]
  UDP-N-acetyl-alpha-D-glucosamine = UDP-N-acetyl-alpha-D-galactosamine [RHEA:20517]
  Cofactors: NAD(+)
Member: Galactokinase, gene galK, UniProt Q54DN6, EC 2.7.1.6
  alpha-D-galactose + ATP = alpha-D-galactose 1-phosphate + ADP + H(+) [RHEA:13553]
Member: UTP--glucose-1-phosphate uridylyltransferase 1, gene uppA, UniProt P08800, EC 2.7.7.9
  alpha-D-glucose 1-phosphate + UTP + H(+) = UDP-alpha-D-glucose + diphosphate [RHEA:19889]
  Function: Plays a central role as a glucosyl donor in cellular metabolic pathways. During development the lack of the enzyme activity leads to cell death and lysis. Strains which lack UDPG pyrophosphorylase accomplish early developmental events but are unable to culminate. The enzyme affects the growth rate of the cells but is not essential for growth.

Pathway: galactose metabolism (carbohydrate metabolism) in Dictyostelium discoideum (Social amoeba).
